Curated chemical-gene interactions, Comparative Toxicogenomics Database
Organism: Rattus norvegicus

Interactions in context:
- the compound inhibits the reaction [ethylene dichloride results in decreased activity of ACHE protein] (PMID 24228488)
- the compound inhibits the reaction [ethylene dichloride results in decreased secretion of IFNG protein] (PMID 24228488)
- the compound inhibits the reaction [ethylene dichloride results in decreased secretion of IL2 protein] (PMID 24228488)
- the compound inhibits the reaction [ethylene dichloride results in decreased secretion of IL4 protein] (PMID 24228488)
- the compound inhibits the reaction [ethylene dichloride results in decreased secretion of IL6 protein] (PMID 24228488)

Effects on cell and tissue processes:
- the compound inhibits the reaction [ethylene dichloride results in decreased immune response], in Immune System (PMID 24228488)

Compound: azoximer bromide (MeSH C540909)
